MNXR169664: reaction in the MetaNetX namespace

Reaction: (8Z,11Z,14Z)-eicosatrienoate + O2 = 11-hydroperoxy-(8Z,12E,14Z)-eicosatrienoate
Mass and charge balanced.
Compounds:
- (8Z,11Z,14Z)-eicosatrienoate (MNXM1370278; chebi:71589), C20H33O2, charge -1, SMILES CCCCC/C=C\C/C=C\C/C=C\CCCCCCC(=O)[O-]
- O2 (MNXM735438; chebi:15379), O2, charge 0, SMILES O=O
- 11-hydroperoxy-(8Z,12E,14Z)-eicosatrienoate (MNXM163099; chebi:134053), C20H33O4, charge -1, SMILES CCCCC/C=C\C=C\C(C/C=C\CCCCCCC(=O)[O-])OO

The same reaction in each source database:
- Rhea 51332: (8Z,11Z,14Z)-eicosatrienoate + O2 = 11-hydroperoxy-(8Z,12E,14Z)-eicosatrienoate
